5′-IT treatment affects intra-/extracellular adenosine balance and INSM1 expression leading to NB tumor cell death
5′-Iodotubercidin represses insulinoma-associated-1 expression, decreases cAMP levels, and suppresses human neuroblastoma cell growth. Chiachen Chen, et al. J Biol Chem. 2019 Apr 5;294(14):5456-5465. PMC6462526, F6

5′-IT treatment affects intra-/extracellular adenosine balance and INSM1 expression leading to NB tumor cell death. 5′-IT controls intra-/extracellular adenosine that mediates through the inhibition of ADK via the AMP signaling pathway. Intracellular adenosine could also direct the inosine pathway through ADA (ADA inhibitor, pentostatin). Imbalance of intra-/extracellular adenosine promotes adenosine export through the nucleoside transporter (NT, NT inhibitor, dipyridamole). Extracellular adenosine triggers the adenosine receptor-3 (ARA3) signaling pathway resulting in the suppression of cAMP, which enhances β-catenin phosphorylation toward cytoplasmic proteasomal degradation. 5′-IT, pentostatin, U0126, and dipyridamole (green labels) are inhibitors for ADK, ADA, MEK1/2-ERK1/2, and NT pathways. 2-Cl-IB-MECA is an ARA3 agonist. 5′-IT down-regulates pAKT, pGSK3β, β-catenin, LEF-1, pERK1/2, cyclin D1, INSM1, N-Myc and activates caspase-3, and p53 for NB apoptosis.

Candidate Homo sapiens genes, from OCR of the figure and alias matching: ADK, ADA, INSM1, GSK3B, CTNNB1, CCND1
